LINC01725 (Homo sapiens): relations recorded in Comparative Toxicogenomics Database

LINC01725 is affected by Aflatoxin B2 alpha [PMID 30157460]; benzo[a]pyrene [PMID 30157460, 32234424].